yy1a (ZFIN:ZDB-GENE-030131-1117)
Organism: Danio rerio
Type: Gene Ontology causal activity model

Annotated activities:
- yy1a acts causally upstream of or within heart development [mutant phenotype: PMID 26924789]
- yy1a acts causally upstream of or within positive regulation of gene expression [mutant phenotype: PMID 26924789]
- yy1a acts causally upstream of or within brain development [mutant phenotype: PMID 26924789]
- yy1a acts causally upstream of or within angiogenesis [mutant phenotype: PMID 27913726]
- yy1a has protein binding; input arrb1; input yy1a [physical interaction: PMID 19879840]